Reaction: O2 + cadaverine = N-hydroxycadaverine + H2O
Not balanced or not checked.
Compounds:
- O2 (MNXM735438; chebi:15379), O2, charge 0, SMILES O=O
- cadaverine (MNXM943; chebi:58384), C5H16N2, charge 2, SMILES [NH3+]CCCCC[NH3+]
- N-hydroxycadaverine (MNXM8919; chebi:50440), C5H14N2O, charge 0, SMILES NCCCCCNO
- H2O (WATER; mnx:WATER), H2O, charge 0, SMILES [H]O[H]

The same reaction in each source database:
- ModelSEED: O2 + H+ + Cadaverine = H2O + 1-amino-5-hydroxyaminopentane

Names: RXN-10995.c; RXN-10995.d

Source identifiers: ModelSEED rxn21294, ModelSEED rxn37701
MetaNetX MNXR175883
